MNXR143420: Undecaprenol-phosphate galactosephosphotransferase

Reaction: UDP-alpha-D-galactose (MNXM1104754) + Undecaprenyl phosphate (MNXM733031) = UMP (MNXM1104823) + Undecaprenyl diphosphate galactose (MNXM723012)
Not balanced or not checked.

The same reaction in each source database:
- BiGG UDCPGT (Undecaprenol-phosphate galactosephosphotransferase): UMP C9H11N2O9P + Undecaprenyl diphosphate galactose = 2 H+ + Undecaprenyl phosphate + UDPgalactose
- BiGG UDCPGT_1 (Undecaprenol phosphate galactosephosphotransferase): UMP C9H11N2O9P + Undecaprenyl diphosphate galactose = Undecaprenyl phosphate + UDPgalactose
